MNXR198694: Hexokinase (D-glucose:ATP)

Reaction: D-glucose (MNXM1364061) + ATP (MNXM3) = D-glucose 6-phosphate (MNXM1364111) + H(+) (MNXM1) + ADP (MNXM40333)
Mass and charge balanced.
Compounds:
- D-glucose (MNXM1364061; chebi:4167), C6H12O6, charge 0, SMILES OC[C@H]1OC(O)[C@H](O)[C@@H](O)[C@@H]1O
- ATP (MNXM3; chebi:30616), C10H12N5O13P3, charge -4, SMILES NC1=NC=NC2=C1N=CN2[C@@H]1O[C@H](COP(=O)([O-])OP(=O)([O-])OP(=O)([O-])[O-])[C@@H](O)[C@H]1O
- D-glucose 6-phosphate (MNXM1364111; chebi:61548), C6H11O9P, charge -2, SMILES O=P([O-])([O-])OC[C@H]1OC(O)[C@H](O)[C@@H](O)[C@@H]1O
- H(+) (MNXM1; mnx:PROTON), H, charge 1, SMILES [H+]
- ADP (MNXM40333; chebi:456216), C10H12N5O10P2, charge -3, SMILES NC1=NC=NC2=C1N=CN2[C@@H]1O[C@H](COP(=O)([O-])OP(=O)([O-])[O-])[C@@H](O)[C@H]1O
EC numbers: 2.7.1.1 (hexokinase); 2.7.1.2 (glucokinase); 2.7.1.4 (fructokinase); 2.7.1.55 (allose kinase); 2.7.1.59 (N-acetylglucosamine kinase); 2.7.1.60 (N-acylmannosamine kinase)

The same reaction in each source database:
- BiGG HEX1 (Hexokinase (D-glucose:ATP)): ADP C10H12N5O10P2 + D-Glucose 6-phosphate + H+ = ATP C10H12N5O13P3 + D-Glucose
- BiGG HEX1_1 (Hexokinase (D-glucose:ATP)): ADP C10H12N5O10P2 + D-Glucose 6-phosphate = ATP C10H12N5O13P3 + D-Glucose
- KEGG R00299 (ATP:D-glucose 6-phosphotransferase): ATP + D-Glucose <=> ADP + D-Glucose 6-phosphate
- MetaCyc GLUCOKIN-RXN: D-glucopyranose + ATP => D-glucopyranose 6-phosphate + ADP + H+
- Rhea 17825: D-glucose + ATP = D-glucose 6-phosphate + ADP + H(+)
- SABIO-RK 793: ATP + D-Glucose = ADP + D-Glucose 6-phosphate
- SABIO-RK 9175: ATP + D-Glucose = ADP + Glucose 6-phosphate
- ModelSEED rxn00216 (ATP:D-glucose 6-phosphotransferase; R00299; glucose kinase; hexokinase; hexokinase (D-glucose:ATP); hexokinase-D-glucose-ATP): ATP + D-Glucose = ADP + H+ + D-glucose-6-phosphate
- ModelSEED rxn34232 (hexokinase; ATP:D-glucose 6-phosphotransferase; R_HEXKh; glucose kinase; hexokinase (D-glucose:ATP); hexokinase-D-glucose-ATP): ATP + D-Glucose = ADP + H+ + D-glucose-6-phosphate
- VMH HEX1: ATP + D-glucose => h + ADP + D-Glucose 6-phosphate
